Pathway figure: NK cell activation is modulated by genes identified in GBM cells through genetic screens
Paper: Defining treatment-resistant brain cancer: Genetic screening to identify oncogene-driven immunomodulation and therapy resistance. Zachary David Myers, et al. Cancer Gene Ther. 2025 Oct 26;33(1). PMC12791019, F2
Candidate Homo sapiens genes, from OCR of the figure and alias matching: MICA, MICB, CHMP2A, CGAS, IRF3, BRCA2, LIG4

Caption: DNA damage in cancer cells in the form of DSBs drives IRF3 phosphorylation mediated through the cGAS pathway, which can be inhibited by competent DSB repair mechanisms. These mechanisms can involve BRCA2, MRE11A, and LIG4. Phosphorylated IRF3 drives production of Type I IFN molecules [55, 57, 154, 155, 174]. These type I IFN molecules prompt IL-15 secretion by DCs, which signals NK cells to secrete IFN-γ [156, 157]. Secretion of IFN-γ represses system xc expression on cancer cells, indirectly promoting cancer cell death through ferroptosis [165–167, 181]. Soluble IFN-γ, secreted by NK cells, also binds IFNGR on cancer cells which drives PD-L1 expression dependent on the JAK/STAT pathway. PD-L1 on tumor cells is inhibitory to NK cells following binding to PD-1 [148, 182, 183]. Soluble MICA/B is inhibitory to NK cells following binding with NKG2D, and its levels increase with the release of exosomes from cancer cells, a process mediated in part by CHMP2A. In contrast, surface expression of MICA/B on cancer cells activates NK cells through binding to NKG2D expressed on the NK cell surface [104, 193]
